# ARHGEF5 (Rho guanine nucleotide exchange factor 5)

Organism: Homo sapiens
Source: CollecTRI2
Regulator class: candidate transcription cofactor
Content: signed links from curated resources and from text mining of abstracts (ExTRI2); counts in brackets are statements of an increase or a decrease

Activated targets (12):
- CCND1 (cyclin D1): ExTRI2; PMID 25777963
- RHOC (ras homolog family member C): ExTRI2; PMID 19713215
- RHOG (ras homolog family member G): ExTRI2 (2 up, 0 down); PMID 14662653, 19713215
- SRC (SRC proto-oncogene, non-receptor tyrosine kinase): ExTRI2; PMID 25777963
- RHOB (ras homolog family member B): ExTRI2; PMID 19713215
- RAC1 (Rac family small GTPase 1): ExTRI2; PMID 14662653
- ACTA2 (actin alpha 2, smooth muscle): ExTRI2; PMID 21984612
- RHOA (ras homolog family member A): ExTRI2 (5 up, 0 down); PMID 19713215, 25911094, 21525037, 14662653
- AKT1 (AKT serine/threonine kinase 1): ExTRI2 (2 up, 0 down); PMID 25777963, 27617642
- MMP2 (matrix metallopeptidase 2): ExTRI2; PMID 25777963
- FOXP3 (forkhead box P3): ExTRI2 (3 up, 0 down); PMID 29392553
- CDC42 (cell division cycle 42): ExTRI2; PMID 14662653

Repressed targets (3):
- GZMA (granzyme A): ExTRI2; PMID 27136203
- GZMB (granzyme B): ExTRI2; PMID 27136203
- IL6 (interleukin 6): ExTRI2; PMID 36346838

Targets with no sign in the literature, given a positive sign by the database's default rules (3):
- FASLG (Fas ligand): ExTRI2; PMID 26921445
- MYLK (myosin light chain kinase): ExTRI2; PMID 10362724
- TIMD4 (T cell immunoglobulin and mucin domain containing 4): ExTRI2; PMID 15793576, 23497351
